Relations of Homo sapiens GTF3C1 in PhosphoSitePlus, through Pathway Commons

GTF3C1 has its phosphorylation controlled by CHEK1 [PMID 21406692, 21851590, 23186163, 23749302, 23911959, 24719451 and 1 more].